Equation: (9Z,13S,15Z)-12,13-epoxyoctadeca-9,11,15-trienoate = (9S,13S,15Z)-12-oxophyto-10,15-dienoate
Left side:
- (9Z,13S,15Z)-12,13-epoxyoctadeca-9,11,15-trienoate: CHEBI:36438; formula C18H27O3, charge -1; SMILES CC/C=C\C[C@@H]1OC1=C/C=C\CCCCCCCC(=O)[O-]
Right side:
- (9S,13S,15Z)-12-oxophyto-10,15-dienoate [(15Z)-12-oxophyto-10,15-dienoate]: CHEBI:57411; formula C18H27O3, charge -1; SMILES CC/C=C\C[C@@H]1C(=O)C=C[C@@H]1CCCCCCCC(=O)[O-]
Reaction SMILES (left to right): [H]C(/C=C\CCCCCCCC(=O)[O-])=C1O[C@H]1C/C=C\CC>>CC/C=C\C[C@@H]1C(=O)C=C[C@@H]1CCCCCCCC(=O)[O-]
Status: approved, chemically balanced.

Enzymes curated in Swiss-Prot (7 proteins, 4 organisms):
- Oryza sativa subsp. japonica (Rice): AOC (Q75KD7; experimental; PMID:23347338)
- Solanum lycopersicum (Tomato) (Lycopersicon esculentum): AOS3 (Q8GZP5; experimental; PMID:12351632)
- Arabidopsis thaliana (Mouse-ear cress): AOC4 (Q93ZC5); AOC3 (Q9LS01); AOC2 (Q9LS02); AOC1 (Q9LS03)
- Oryza sativa subsp. indica (Rice): AOC (A2XID3; by similarity)

Literature: PMID:3178850, PMID:17085685

Enzyme classification: EC 5.3.99.6, allene-oxide cyclase
Gene Ontology function: GO:0046423 allene-oxide cyclase activity
Cross-references: MetaCyc ALLENE-OXIDE-CYCLASE-RXN; KEGG R03402
Rhea entry RHEA:22592.
